Relations of Homo sapiens phenylacetate in Recon X, through Pathway Commons
Pathway Commons derived these pairs by rule from the database's reactions. Any PMIDs belong to those reactions, and may not test the pair.

phenylacetate is produced from phenylacetaldehyde [PMID 15230339, 17379813, 18621017].
phenylacetate is used to produce adenosine 5'-monophosphate; phenylacetaldehyde [PMID 15230339, 17379813, 18621017]; phenylacetyl-CoA(4-).
phenylacetate reacts with coenzyme A(4-).